Relations of Homo sapiens PGD in Comparative Toxicogenomics Database, through Pathway Commons
Pathway Commons computed the links between genes from records about chemicals. Many just mean that two genes share a chemical or a treatment in the cited papers.

PGD has its expression controlled by FGF2 [PMID 37664457]; NFE2L2 [PMID 28790194].
PGD has its state changed by ABCC1 [PMID 12018890, 23052202, 26598702]; AQP9 [PMID 15336539, 16968895, 19100828, 23563754, 25953102, 26598702]; CSF3 [PMID 22940758, 26598702]; FLOT1 [PMID 22669515, 25895662]; FLOT2 [PMID 22669515, 25895662]; SLC2A1 [PMID 17064664, 26598702].
PGD is affected by (S)-naringenin [PMID 25130191]; 1,4-phenylenediamine [PMID 16314067]; 1-chloro-2,4-dinitrobenzene [PMID 20566472]; 4,4'-sulfonyldiphenol [PMID 34186270]; 4-(N-nitrosomethylamino)-1-(3-pyridyl)butan-1-one [PMID 19038236]; 4-hydroxyphenyl retinamide [PMID 16671099]; 5-methylphenazinium methyl sulfate [PMID 1901343]; Arsenic [PMID 32525701]; Arsenic Trioxide [PMID 15894607, 20458559, 25258189, 26598702]; Bandrowski's base [PMID 20566472]; Bisphenol B [PMID 34186270]; Lactic Acid [PMID 20566472, 30851411]; N(alpha)-methyl-L-tryptophan [PMID 31054353]; Resveratrol [PMID 23557933]; Zinc deficiency [PMID 18316168, 26602879]; all-trans-retinoic acid [PMID 15498508, 15894607, 16140955, 33167477]; alpha-hexylcinnamaldehyde [PMID 20566472]; aristolochic acid A [PMID 33212167]; benzoic acid [PMID 20566472]; bisphenol A [PMID 21786754, 29275510, 30248606, 30903817, 31601247, 34186270 and 1 more]; bisphenol F [PMID 34186270]; bleomycin A5 [PMID 21040473]; cadmium atom [PMID 35301059]; caffeic acid [PMID 25130191]; chrysin [PMID 25130191].
PGD is affected by cinnamyl alcohol [PMID 20566472]; cisplatin [PMID 27392435]; cobalt dichloride [PMID 19376846]; cyclosporin A [PMID 20106945]; dipotassium bis[mu-tartrato(4-)]diantimonate(2-) trihydrate [PMID 28713220]; disulfiram [PMID 20566472]; ellagic acid [PMID 25130191]; eugenol [PMID 20566472]; ferulic acid [PMID 25130191]; fulvestrant [PMID 31601247]; hexane [PMID 20566472]; isoeugenol [PMID 20566472]; isoflavones [PMID 17374662]; isotretinoin [PMID 20436886]; ivermectin [PMID 32959892]; lead(0) [PMID 28903495]; methyl salicylate [PMID 20566472]; methylene blue [PMID 1901343]; methylmercury chloride [PMID 17961207, 23179753, 23458150]; nickel sulfate [PMID 16314067, 20566472]; paracetamol [PMID 21420995, 29246445]; perfluorooctane-1-sulfonic acid [PMID 27153767]; propan-2-ol [PMID 20566472]; pyrroles [PMID 1901343]; quercetin [PMID 21632981].
PGD is affected by ribonucleotide; silicon dioxide [PMID 25895662]; sinapic acid [PMID 25130191]; sodium arsenite [PMID 20886546, 25493608, 29361514]; sodium dodecyl sulfate [PMID 20566472]; sulforaphane [PMID 26833863, 31838189]; tamibarotene [PMID 15498508]; temozolomide [PMID 31758290]; uranium atom [PMID 15672453]; urethane [PMID 28818685]; valproic acid [PMID 29154799].